Cadmium
Gammarus fossarum, Comparative Toxicogenomics Database, MeSH D002104

Effects on cell and tissue processes:
- Cadmium results in decreased spermatogenesis, in Testis (PMID 25363278)
